Automatic matches of the figure's words to Homo sapiens gene names (unchecked): TRAF6, MYD88, NLRP3

Caption: A proposed novel mechanism by which PPRV infection induces inflammatory responses. During PPRV infection, N protein directly interacts with MyD88 to activate the NF-κB signaling pathway; on the other hand, N protein interacts with NLRP3 to promote the assembly and activation of the NLRP3 inflammasome, leading to the cleavage of pro-caspase-1 and the secretion of IL-1β.
Paper: Peste Des Petits Ruminants Virus N Protein Is a Critical Proinflammation Factor That Promotes MyD88 and NLRP3 Complex Assembly. Lingxia Li, et al. J Virol. 2022 May;96(10):e00309-22. PMC9131857, F9
Pathway figure: Peste Des Petits Ruminants Virus N Protein Is a Critical Proinflammation Factor That Promotes MyD88 and NLRP3 Complex Assembly
